Data on one enzyme class from the literature (BRENDA)
Reaction: an aromatic amino acid + glyoxylate = an aromatic oxo acid + glycine
Natural substrates and products in Rattus norvegicus: an aromatic amino acid + glyoxylate -> an aromatic oxo acid + glycine [Harada 1978]
Substrates and products in Rattus norvegicus: 5-hydroxytryptophan + glyoxylate -> 3-(5-hydroxyindole)-2-oxopropanoate + glycine (less efficient amino group donor than L-phenylalanine) [Harada 1978]; L-histidine + glyoxylate -> 3-(1H-imidazol-4-yl)-2-oxopropanoate + glycine [Harada 1978]; L-kynurenine + glyoxylate -> 3-(2-aminophenyl-)2,4-dioxobutanoate + glycine (poor amino group donor) [Harada 1978]; L-phenylalanine + 2-oxo-4-methylthiobutyrate -> phenylpyruvate + L-methionine [Harada 1978, Takada 1987]; L-phenylalanine + 2-oxoglutarate -> phenylpyruvate + L-glutamate [Harada 1978]; L-phenylalanine + glyoxylate -> phenylpyruvate + glycine [Harada 1978, Takada 1987]; L-phenylalanine + hydroxypyruvate -> phenylpyruvate + L-serine [Harada 1978, Takada 1987]; L-phenylalanine + pyruvate -> phenylpyruvate + L-alanine [Harada 1978, Takada 1987]; tryptophan + glyoxylate -> 3-indole-2-oxopropanoate + glycine (less efficient amino group donor than L-phenylalanine) [Harada 1978]; tyrosine + glyoxylate -> 3-(4-hydroxyphenyl)-2-oxopropanoate + glycine [Harada 1978]; asparagine + glyoxylate -> 2-oxosuccinamate + glycine (less efficient amino group donor than L-phenylalanine) [Takada 1987]; glutamine + glyoxylate -> 4-carbamoyl-2-oxobutanoate + glycine (less efficient amino group donor than L-phenylalanine) [Takada 1987]; isoleucine + glyoxylate -> 3-methyl-2-oxopentanoate + glycine (poor substrate) [Takada 1987]; L-glutamate + glyoxylate -> 2-oxoglutarate + glycine (poor substrate) [Takada 1987]; L-histidine + glyoxylate -> 3-(1H-imidazol-4-yl)-2-oxopropanoate + glycine (less efficient amino group donor than L-phenylalanine) [Takada 1987]; L-kynurenine + glyoxylate -> 3-(2-aminophenyl-)2,4-dioxobutanoate + glycine [Takada 1987]; L-leucine + glyoxylate -> 4-methyl-2-oxopentanoate + glycine (less efficient amino group donor than L-phenylalanine) [Takada 1987]; L-methionine + glyoxylate -> 4-methylsulfanyl-2-oxobutanoate + glycine (less efficient amino group donor than L-phenylalanine) [Takada 1987]; L-serine + glyoxylate -> 3-hydroxy-2-oxopropanoate + glycine (less efficient amino group donor than L-phenylalanine) [Takada 1987]; tyrosine + glyoxylate -> 3-(4-hydroxyphenyl)-2-oxopropanoate + glycine (less efficient amino group donor than L-phenylalanine) [Takada 1987]; valine + glyoxylate -> 3-methyl-2-oxobutanoate + glycine (poor substrate) [Takada 1987]
Cofactors in Rattus norvegicus: pyridoxal 5'-phosphate (requirement) [Harada 1978, Takada 1987]
Inhibitors (-) in Rattus norvegicus: hydroxylamine [Harada 1978, Takada 1987]; Isonicotinic hydrazide [Harada 1978, Takada 1987]; KCN [Harada 1978, Takada 1987]; Semicarbazide (strong) [Harada 1978, Takada 1987]
KM in Rattus norvegicus: 0.5 mM for glyoxylate (L-kynurenine, pH 8.0, 37°C) [Harada 1978]; 1.2 mM for L-kynurenine (glyoxylate, pH 8.0, 37°C) [Harada 1978]; 0.07 mM for glyoxylate (cosubstrate L-alanine, 37°C) [Takada 1987]; 0.07 mM for pyruvate (cosubstrate L-serine, 37°C) [Takada 1987]; 1.5 mM for pyruvate (cosubstrate L-histidine, 37°C) [Takada 1987]; 2.1 mM for alanine (cosubstrate L-glyoxylate, 37°C) [Takada 1987]; 2.6 mM for phenylalanine (cosubstrate pyruvate, 37°C) [Takada 1987]; 2.7 mM for histidine (cosubstrate pyruvate, 37°C) [Takada 1987]; 5.1 mM for pyruvate (cosubstrate L-phenylalanine, 37°C) [Takada 1987]; 16 mM for serine (cosubstrate pyruvate, 37°C) [Takada 1987]
Specific activity in Rattus norvegicus: 0.223 µmol/min/mg (pH 7.5, 37°C) [Harada 1978]; 12.9 µmol/min/mg (substrates histidine + pyruvate, 37°C) [Takada 1987]
Localisation in Rattus norvegicus: mitochondrion [Harada 1978]; mitochondrion (matrix) [Takada 1987]; peroxisome (matrix and soluble) [Takada 1987]
Source tissue in Rattus norvegicus: liver [Harada 1978, Takada 1987]
Subunits in Rattus norvegicus: dimer (2 * 40000, SDS-PAGE) [Harada 1978, Takada 1987]
Molecular weight in Rattus norvegicus: 40000 Da (2 * 40000, SDS-PAGE) [Harada 1978, Takada 1987]; 80000 Da (gel filtration) [Harada 1978, Takada 1987]; 80000 Da (sucrose density gradient centrifugation) [Takada 1987]
pH optimum in Rattus norvegicus: pI: 8 [Harada 1978]; 8-8.5 [Harada 1978]
Temperature optimum in Rattus norvegicus: 37 °C (assay at) [Harada 1978, Takada 1987]
Storage in Rattus norvegicus: -20°C, at least 7 weeks [Harada 1978]; 0-4°C, 3 weeks with little or no loss of activity respectively [Harada 1978]; -20°C, at least 6 weeks [Takada 1987]; 0-5°C, 2 weeks with little or no loss of activity [Takada 1987]
Substrates and products in Macaca fuscata: 5-hydroxytryptophan + glyoxylate -> 3-(5-hydroxyindole)-2-oxopropanoate + glycine (less efficient amino group donor than L-phenylalanine) [Harada 1978]; L-histidine + glyoxylate -> 3-(1H-imidazol-4-yl)-2-oxopropanoate + glycine [Harada 1978]; L-kynurenine + glyoxylate -> 3-(2-aminophenyl-)2,4-dioxobutanoate + glycine [Harada 1978]; L-phenylalanine + 2-oxo-4-methylthiobutyrate -> phenylpyruvate + L-methionine [Harada 1978]; L-phenylalanine + 2-oxoglutarate -> phenylpyruvate + L-glutamate [Harada 1978]; L-phenylalanine + glyoxylate -> phenylpyruvate + glycine [Harada 1978]; L-phenylalanine + hydroxypyruvate -> phenylpyruvate + L-serine [Harada 1978]; L-phenylalanine + pyruvate -> phenylpyruvate + L-alanine [Harada 1978]; tryptophan + glyoxylate -> 3-indole-2-oxopropanoate + glycine (less efficient amino group donor than L-phenylalanine) [Harada 1978]; tyrosine + glyoxylate -> 3-(4-hydroxyphenyl)-2-oxopropanoate + glycine [Harada 1978]
Cofactors in Macaca fuscata: pyridoxal 5'-phosphate (requirement) [Harada 1978]
Inhibitors (-) in Macaca fuscata: hydroxylamine [Harada 1978]; Isonicotinic hydrazide [Harada 1978]; KCN [Harada 1978]; Semicarbazide (strong) [Harada 1978]
KM in Macaca fuscata: 0.4 mM for glyoxylate (cosubstrate L-kynurenine, pH 8.0, 37°C) [Harada 1978]; 1.5 mM for L-kynurenine (cosubstrate glyoxylate, pH 8.0, 37°C) [Harada 1978]
Specific activity in Macaca fuscata: 0.105 µmol/min/mg (pH 7.5, 37°C) [Harada 1978]
Localisation in Macaca fuscata: mitochondrion [Harada 1978]
Source tissue in Macaca fuscata: liver [Harada 1978]
Subunits in Macaca fuscata: dimer (2 * 40000, SDS-PAGE) [Harada 1978]
Molecular weight in Macaca fuscata: 40000 Da (2 * 40000, SDS-PAGE) [Harada 1978]; 80000 Da (gel filtration) [Harada 1978]
pH optimum in Macaca fuscata: pI: 8 [Harada 1978]; 8-8.5 [Harada 1978]
Temperature optimum in Macaca fuscata: 37 °C (assay at) [Harada 1978]
Storage in Macaca fuscata: -20°C, at least 4 weeks [Harada 1978]; 0-4°C, 2 weeks with little or no loss of activity [Harada 1978]
Purification in Macaca fuscata: partial [Harada 1978]
Localisation in Mammalia: mitochondrion [Takada 1987]; subcellular distribution distribution in different mammalia [Takada 1987]; peroxisome [Takada 1987]
Source tissue in Mammalia: liver [Takada 1987]

Enzyme: EC 2.6.1.60: aromatic-amino-acid-glyoxylate transaminase.
Class: Transferases > Transferring nitrogenous groups > Transaminases
Synonyms: aminotransferase, aromatic amino acid-glyoxylate, arom. amino acid-glyoxylate aminotransferase, aromatic amino acid-glyoxylate aminotransferase
BRENDA pathways: glycine metabolism; methionine metabolism; phenylalanine metabolism
KEGG pathways: Biosynthesis of secondary metabolites; Glycine, serine and threonine metabolism; Glyoxylate and dicarboxylate metabolism; Methane metabolism; Microbial metabolism in diverse environments; Phenylalanine metabolism; Phenylalanine, tyrosine and tryptophan biosynthesis; Tropane, piperidine and pyridine alkaloid biosynthesis
MetaCyc pathways: L-methionine degradation III; L-phenylalanine biosynthesis I; L-phenylalanine degradation II (anaerobic); L-phenylalanine degradation III; L-phenylalanine degradation IV (mammalian, via side chain); L-phenylalanine degradation VI (reductive Stickland reaction); L-serine biosynthesis II; formaldehyde assimilation I (serine pathway); photorespiration I; photorespiration II; photorespiration III
Protein in Rattus norvegicus: studied in [Harada 1978]; mitochondrial enzyme inducible by glucagon or cAMP, peroxisomal enzyme inducible by clofibrate [Takada 1987]
Protein in Macaca fuscata: Blyth monkey [Harada 1978]
Protein in Mammalia: distribution among mammals [Takada 1987]

References:
[Harada 1978] Harada, I.; Noguchi, T.; Kido, R. Purification and characterization of aromatic-amino-acid-glyoxylate aminotransferase from monkey and rat liver (1978), Hoppe-Seyler's Z. Physiol. Chem., 359, 481-488.
[Takada 1987] Takada, Y.; Noguchi, T. Aromatic-amino acid-glyoxylate aminotransferase from rat liver (1987), Methods Enzymol., 142, 273-279.